NPY2R: pathway-derived functional interactions
Reactome functional interaction network. Organism: Homo sapiens.

NPY2R is functionally linked, without direction, to [same complex, shared input] GNAI1, GNAI2, GNAI3, GNAT3, GNB1, GNG2, NPY, PPY, PYY.
NPY2R is inhibited by (-) [inhibition] GPSM1, GPSM3.